PRP22 (SGD:S000000815)
GO-CAM causal activity model. Organism: Saccharomyces cerevisiae S288C.

Annotated activities:
- PRP22 has RNA helicase activity [direct assay: PMID 9582286]
- PRP22 acts in generation of catalytic spliceosome for second transesterification step [direct assay, mutant phenotype: PMID 12212850, PMID 22408182]
- PRP22 acts in spliceosomal complex disassembly [mutant phenotype: PMID 9524130]
- PRP22 has protein-containing complex destabilizing activity; input SLU7; part of negative regulation of mRNA cis splicing, via spliceosome [direct assay: PMID 40876859]
Other statements:
- PRP22 (contributes to second spliceosomal transesterification activity) [direct assay: PMID 12212850]
- PRP22 (contributes to second spliceosomal transesterification activity) [mutant phenotype: PMID 9524130]
- PRP22 (part of U2-type catalytic step 2 spliceosome) [mutant phenotype: PMID 9524130]
- PRP22 (part of U2-type post-spliceosomal complex) [mutant phenotype: PMID 12212850]